# NCBP1-NCBP2-PHAX-RAN-XPO1 complex

Organism: Homo sapiens
Source: CORUM
Purification: electrophoretic mobility shift assay; nucleic acid uv cross-linking assay
Reference: PMID 10786834

In metazoa, assembly of spliceosomal U snRNPs requires nuclear export of U snRNA precursors. Export depends upon the RNA cap structure, nuclear cap-binding complex (CBC), the export receptor CRM1/Xpo1, and RanGTP. PHAX (phosphorylated adaptor for RNA export) is an additional factor required for U snRNA export complex assembly in vitro. PHAX binding to CBC is greatly increased by the presence of capped RNA. Phosphorylated PHAX can bind to RanGTP/Xpo1 but does so more strongly in the presence of CBC and even more in the presence of both CBC and RNA. Thus, every step in U snRNA export complex formation involves some degree of cooperativity.

Subunits (5):
- PHAX (phosphorylated adaptor for RNA export): Phosphorylated adapter RNA export protein
- XPO1 (exportin 1): Exportin-1
- NCBP2 (nuclear cap binding protein subunit 2): Nuclear cap-binding protein subunit 2
- NCBP1 (nuclear cap binding protein subunit 1): Nuclear cap-binding protein subunit 1
- RAN (RAN, member RAS oncogene family): GTP-binding nuclear protein Ran

Synonyms: CRM1-RAN-PHAX-CBC complex (cap binding complex)
Functions: nucleus; cytoplasm; RNA transport; nuclear export
